Relations of Homo sapiens NOS3 in HumanCyc, through Pathway Commons
These relations were computed from reaction records, so a cited paper may support only one of the underlying steps.

NOS3 catalyses a step that follows the step catalysed by ADPRH [PMID 7515611]; SLC3A2 [PMID 200, 7515611, 7545544, 7558036, 10574970, 10734121 and 4 more]; SLC7A5 [PMID 7515611, 7545544, 7558036, 14770309, 14770310, 18042542]; SLC7A6 [PMID 7515611, 7545544, 7558036, 14770309, 14770310, 18042542].